Pathway: L-proline biosynthesis
Organism: Pisum sativum (Garden pea) (Lathyrus oleraceus)

Class: Amino-acid biosynthesis

Sub-pathway: L-proline from L-glutamate 5-semialdehyde
Step 1 of 1: Pyrroline-5-carboxylate reductase, gene PROC, UniProt Q04708, EC 1.5.1.2
  L-proline + NADP(+) = (S)-1-pyrroline-5-carboxylate + NADPH + 2 H(+) [RHEA:14109]
  L-proline + NAD(+) = (S)-1-pyrroline-5-carboxylate + NADH + 2 H(+) [RHEA:14105]
  Location: Cytoplasm
